SRP68 (SGD:S000006164)
GO-CAM causal activity model. Organism: Saccharomyces cerevisiae S288C.

Annotated activities:
- SRP68 acts in SRP-dependent cotranslational protein targeting to membrane [direct assay: PMID 10921896]
- SRP68 has no recorded molecular function [no data found: GO_REF:0000015]
Other statements:
- SRP68 (located in cytoplasm) [high throughput direct assay: PMID 22842922]
- SRP68 (located in nuclear periphery) [high throughput direct assay: PMID 22842922]
- SRP68 (part of signal recognition particle, endoplasmic reticulum targeting) [direct assay: PMID 7925282]